Reaction: 7,2'-dihydroxy-4'-methoxy-isoflavanol-quinonemethide-intermediate-1 = (3R,4R)-7,2'-dihydroxy-4'-methoxyisoflavanol
Not balanced or not checked.
Compounds:
- 7,2'-dihydroxy-4'-methoxy-isoflavanol-quinonemethide-intermediate-1 (MNXM489190; seedM:cpd28768)
- (3R,4R)-7,2'-dihydroxy-4'-methoxyisoflavanol (MNXM739657; chebi:72646), C16H16O5, charge 0, SMILES COC1=CC(O)=C([C@@H]2COC3=CC(O)=CC=C3[C@@H]2O)C=C1

The same reaction in each source database:
- ModelSEED: H+ + DMI = 7,2'-dihydroxy-4'-methoxy-isoflavanol-quinonemethide-intermediate-1

Names: RXN-4422.c

Source identifiers: ModelSEED rxn28291
MetaNetX MNXR178250
